Pathway: peptidoglycan biosynthesis
Organism: Exiguobacterium sp. (strain ATCC BAA-1283 / AT1b)

Class: Cell wall biogenesis

Member: UDP-N-acetylmuramate--L-alanine ligase, gene murC (EAT1b_0705), UniProt C4L4P1, EC 6.3.2.8
  UDP-N-acetyl-alpha-D-muramate + L-alanine + ATP = UDP-N-acetyl-alpha-D-muramoyl-L-alanine + ADP + phosphate + H(+) [RHEA:23372]
  Location: Cytoplasm
  Evidence for the pathway: by sequence model
Member: UDP-N-acetylglucosamine--N-acetylmuramyl-(pentapeptide) pyrophosphoryl-undecaprenol N-acetylglucosamine transferase, gene murG (EAT1b_2837), UniProt C4L5U5, EC 2.4.1.227
  di-trans,octa-cis-undecaprenyl diphospho-N-acetyl-alpha-D-muramoyl-L-alanyl-D-glutamyl-meso-2,6-diaminopimeloyl-D-alanyl-D-alanine + UDP-N-acetyl-alpha-D-glucosamine = di-trans,octa-cis-undecaprenyl diphospho-[N-acetyl-alpha-D-glucosaminyl-(1->4)]-N-acetyl-alpha-D-muramoyl-L-alanyl-D-glutamyl-meso-2,6-diaminopimeloyl-D-alanyl-D-alanine + UDP + H(+) [RHEA:31227]
  Location: Cell membrane; Peripheral membrane protein; Cytoplasmic side
  Function: Cell wall formation. Catalyzes the transfer of a GlcNAc subunit on undecaprenyl-pyrophosphoryl-MurNAc-pentapeptide (lipid intermediate I) to form undecaprenyl-pyrophosphoryl-MurNAc-(pentapeptide)GlcNAc (lipid intermediate II).
  Evidence for the pathway: by sequence model
